Mode of action of non-coding RNAs in tumors
Crosstalk between RNA-binding proteins and non-coding RNAs in tumors: molecular mechanisms, and clinical significance. Shiwen Cui, et al. Int J Biol Sci. 2025;21(7). PMC12080384, F2

Mode of action of non-coding RNAs in tumors. A. circRNAs affect tumor cell apoptosis, proliferation and invasion, drug resistance, angiogenesis, stemness and other malignant progression. B. lncRNAs act in tumors through different mechanisms, including triggering apoptosis, regulating the tumor microenvironment (TME), affecting drug sensitivity, and serving as biomarkers. C. miRNAs in tumors influence drug sensitivity and radiosensitivity by regulating downstream signaling pathways

Candidate Homo sapiens genes, from OCR of the figure and alias matching: STAT3, LINC00667, AR, SP1, LINC00853, MDM2, TP53, PTEN
